Salb-GEM: genome-scale metabolic model of Streptomyces albus J1074

The model has 2232 reactions, 1872 metabolites and 1377 genes. Metabolites by compartment: cytoplasm 1664, extracellular 208.
The model file names no subsystems; reactions are grouped by the subsystem or pathway that their identifiers have in BiGG, VMH, KEGG or MetaCyc, so a group may be only a fragment of its pathway.

Subsystems (reactions, genes):
- Reactions with no subsystem: 635, 393
- Exchange and demand reactions: 217, 0
- Transport: 168, 278
- Cofactor and Prosthetic Group Biosynthesis: 154, 143
- Cell Envelope Biosynthesis: 89, 38
- Alternate Carbon Metabolism: 82, 101
- Nucleotide Salvage Pathway: 71, 40
- Transport, extracellular: 67, 77
- Glycerophospholipid metabolism: 65, 21
- Arginine and proline metabolism: 40, 47
- Membrane Lipid Metabolism: 40, 24
- Glycolysis / Gluconeogenesis: 26, 48
- Purine and Pyrimidine Biosynthesis: 20, 21
- Tyrosine, Tryptophan, and Phenylalanine Metabolism: 20, 28
- Valine, leucine, and isoleucine metabolism: 19, 19
- tRNA charging: 19, 23
- Methionine Metabolism: 17, 17
- Histidine metabolism: 16, 17
- Valine, leucine and isoleucine degradation: 15, 40
- Pentose phosphate pathway: 14, 14
- Threonine and Lysine Metabolism: 13, 17
- Glycine, serine and threonine metabolism: 12, 14
- Porphyrin and chlorophyll metabolism: 12, 19
- Cysteine Metabolism: 11, 20
- Propanoate metabolism: 11, 19
- Vitamins and Cofactor Biosynthesis: 10, 6
- Folate Metabolism: 10, 19
- Oxidative Phosphorylation: 10, 47
- Tyrosine metabolism: 9, 9
- Citric Acid Cycle: 9, 17
- Tryptophan metabolism: 9, 6
- Pyruvate metabolism: 8, 16
- Nitrogen metabolism: 8, 6
- Glyoxylate and dicarboxylate metabolism: 8, 7
- Glycine and Serine Metabolism: 8, 12
- Purine metabolism: 7, 7
- Starch and sucrose metabolism: 7, 13
- Anaplerotic Reactions: 7, 8
- Cell wall biosynthesis: 7, 7
- Murein Recycling: 6, 3
- Alanine and Aspartate Metabolism: 6, 8
- Fructose and mannose metabolism: 6, 6
- NAD Metabolism: 6, 4
- Galactose metabolism: 6, 13
- Glutamate metabolism: 6, 10
- ATP-driven transport: 6, 17
- Phenylalanine metabolism: 6, 6
- Pentose and glucuronate interconversions: 5, 4
- Amino Acid Metabolism: 5, 7
- Fatty acid activation: 5, 9
- Valine, leucine and isoleucine biosynthesis: 5, 2
- Nucleotides: 5, 3
- Cysteine and methionine metabolism: 5, 5
- Lysine metabolism: 4, 22
- Fatty acid biosynthesis: 4, 18
- Vitamins & Cofactor Biosynthesis: 4, 3
- Redox Metabolism: 4, 3
- Butanoate metabolism: 4, 8
- Pyrimidine metabolism: 4, 5
- Coelimycin Biosynthesis: 4, 14
- Central Metabolism: 4, 8
- Sulfur metabolism: 4, 7
- Carotenoid biosynthesis: 4, 5
- Intracellular demand: 4, 0
- Methane metabolism: 4, 3
- Aromatic Compounds Degradation, Toluene Pathway: 3, 7
- Benzoate degradation: 3, 8
- Glyoxylate Metabolism: 3, 5
- Nucleotide Metabolism: 3, 3
- Glycerolipid metabolism: 3, 8
- Glycine, serine, alanine, and threonine metabolism: 3, 3
- Terpenoid backbone biosynthesis: 3, 2
- Glutathione metabolism: 3, 5
- Metabolite Repair: 3, 1
- Butyrolactones Biosynthesis: 3, 2
- TETRAHYDROBIOPTERIN METABOLISM: 3, 1
- Alanine, aspartate and glutamate metabolism: 3, 3
- Cyanoamino acid metabolism: 3, 2
- Retinol metabolism: 3, 4
- Selenocompound metabolism: 3, 2
- Aminoacyl-tRNA biosynthesis: 3, 3
- Methionine and Cysteine Metabolism: 2, 1
- Thiamine metabolism: 2, 2
- beta-Alanine metabolism: 2, 3
- Biotin metabolism: 2, 2
- Aromatic Compound degradation: 2, 2
- ROS Detoxification: 2, 8
- Folate biosynthesis: 2, 2
- Carbohydrates and related molecules: 2, 2
- Teichoic acid biosynthesis: 2, 1
- Purine catabolism: 2, 2
- Inositol phosphate metabolism: 2, 4
- Inositol Metabolism: 2, 4
- Murein Biosynthesis: 2, 4
- Aromatic Compounds Degradation, B Ketoadipate pathway: 2, 2
- UREA CYCLE: 2, 6
- Carbon fixation pathways in prokaryotes: 2, 3
- Biosynthesis of siderophore group nonribosomal peptides: 2, 2
- Amino sugar and nucleotide sugar metabolism: 2, 7
- Xylene degradation: 2, 2
- Nicotinate and nicotinamide metabolism: 2, 1
- Glycolysis: 1, 1
- Alternate Carbon: 1, 1
- IMP Biosynthesis: 1, 2
- Inorganic Ion Transport and Metabolism: 1, 2
- Phenylalanine, tyrosine and tryptophan biosynthesis: 1, 3
- Alternate Carbon and Nitrogen source, Amines and Polyamines Metabolism: 1, 6
- Other Amino Acid Metabolism: 1, 6
- Other function: 1, 1
- 4 hydroxyphenylacetate catabolism: 1, 6
- Polyamine metabolism: 1, 1
- Cofactor and Prosthetic Group Biosynthesis, Porphyrin and Chlorophyll Metabolism: 1, 1
- Sulfite metabolism: 1, 2
- Quinol and Quinone Biosynthesis: 1, 1
- Amino acid metabolism: Valine, Leucine and Isoleucine biosynthesis: 1, 1
- Fatty Acid Degradation: 1, 9
- Fatty Acid Metabolism: 1, 9
- Cholesterol metabolism: 1, 4
- Glutamate metabolism;Glutathione metabolism: 1, 1
- Methylglyoxal Metabolism: 1, 1
- Amino acids and related molecules: 1, 1
- Aromatic Compounds Degradation, Nicotinic acid pathway: 1, 1
- One carbon pool by folate: 1, 1
- Cofactor biosynthesis: Folate biosynthesis: 1, 1
- Arginine and proline metabolism;Urea cycle and metabolism of amino groups: 1, 1
- TCA cycle: 1, 3
- Cofactor biosynthesis: Vitamin B12: 1, 1
- Glycolysis / Gluconeogenesis;Alanine and aspartate metabolism;Glycine, serine and threonine metabolism: 1, 4
- penicillin breakdown: 1, 2
- Aromatic Acid Breakdown: 1, 1
- Energy Production and Conversion: 1, 1
- Respiration: 1, 1
- CoA Biosynthesis: 1, 1
- Vitamin B6 metabolism: 1, 1
- Carbon fixation: 1, 1
- Urea cycle/amino group metabolism: 1, 1
- Sulfur Cysteine and methionine metabolism: 1, 1
- Cofactor and Prosthetic Group Metabolism: 1, 4
- Lysine biosynthesis: 1, 1
- Pentose phosphate pathway;Carbon fixation: 1, 1
- Nucleotide interconversion: 1, 1
- Peptidoglycan Metabolism: 1, 1
- Polysaccharides degradation: 1, 1
- ORN transport: 1, 9
- Energy Metabolism: 1, 4
- Biomass and maintenance functions: 1, 0
- ARG transport: 1, 0
- Transport, Outer Membrane: 1, 0
- Secondary transporters: 1, 0
- NO3 transport: 1, 0
- Transport, Endoplasmic Reticular: 1, 0
- Photosynthesis: 1, 1
- Mannitol Metabolism: 1, 0
- Biosynthesis of unsaturated fatty acids: 1, 1
- Lysine degradation: 1, 1
- Streptomycin biosynthesis: 1, 1
- Polyketide sugar unit biosynthesis: 1, 1
- Acarbose and validamycin biosynthesis: 1, 1
- Sphingolipid metabolism: 1, 1
- Styrene degradation: 1, 1
- Isoquinoline alkaloid biosynthesis: 1, 1
- Phenylpropanoid biosynthesis: 1, 1
- Peptidoglycan biosynthesis: 1, 2
- Lipopolysaccharide biosynthesis: 1, 1
- Ascorbate and aldarate metabolism: 1, 1
- Penicillin and cephalosporin biosynthesis: 1, 3
- Drug metabolism - other enzymes: 1, 1
- Drug metabolism - cytochrome P450: 1, 1
- Dioxin degradation: 1, 1
- Aminobenzoate degradation: 1, 1
- Riboflavin metabolism: 1, 1

Biomass reaction S. coelicolor biomass objective function - with 75.79 GAM estimate: 75.79 ATP + 75.79 H2O + carbohydrate pseudometabolite + cell wall pseudometabolite + DNA pseudometabolite + lipid pseudometabolite + misc pseudometabolite + protein pseudometabolite + RNA pseudometabolite => 75.79 ADP + 75.79 H+ + 75.79 Phosphate + Biomass: total

Biomass reaction S. coelicolor biomass objective function - with 75.79 GAM estimate: 75.79 ATP + 75.79 H2O + carbohydrate pseudometabolite + cell wall pseudometabolite + DNA pseudometabolite + lipid pseudometabolite + misc pseudometabolite + protein pseudometabolite + RNA pseudometabolite => 75.79 ADP + 75.79 H+ + 75.79 Phosphate